MNXR120853: cis-2,3-dihydrobiphenyl-2,3-diol dehydrogenase

Reaction: NADH + 4-bromo-2,3-dihydroxydiphenyl ether + H(+) = 4-bromo-2,3-dihydrodiol-diphenyl ether + NAD(+)
Mass and charge balanced.
EC numbers: 1.3.1.56 (cis-2,3-dihydrobiphenyl-2,3-diol dehydrogenase)

The same reaction in each source database:
- MetaCyc RXN-17342: 4-bromo-2,3-dihydrodiol-diphenyl ether + NAD+ = 4-bromo-2,3-dihydroxydiphenyl ether + NADH + H+
- ModelSEED rxn46467: NAD + 4-bromo-2,3-dihydrodiol-diphenyl ether = NADH + H+ + 4-bromo-2,3-dihydroxydiphenyl ether
